MNXR158496: Very-Long-Chain 3-Oxoacyl Coenzyme A Synthase

Reaction: (15Z)-tetracosenoyl-CoA (MNXM1103643) + malonyl-CoA (MNXM1106093) = 3-Oxo-Hexacosenoyl Coenzyme A (MNXM1106080) + CO2 (MNXM13) + CoA (MNXM727276)
Not balanced or not checked.

The same reaction in each source database:
- BiGG HMR_2332 (Very-Long-Chain 3-Oxoacyl Coenzyme A Synthase): CO2 CO2 + Coenzyme A + 3-Oxo-Hexacosenoyl Coenzyme A = H+ + Malonyl CoA C24H33N7O19P3S + Nervonyl coenzyme A
